BUL2 (SGD:S000004579)
Organism: Saccharomyces cerevisiae S288C
Type: Gene Ontology causal activity model

Annotated activities:
- BUL2 acts in protein monoubiquitination [mutant phenotype: PMID 9931424]
- BUL2 acts in protein polyubiquitination [mutant phenotype: PMID 9931424]
- BUL2 has ubiquitin-ubiquitin ligase activity [genetic interaction: PMID 11352928]
Other statements:
- BUL2 (located in cytoplasm) [high throughput direct assay: PMID 14562095]
- BUL2 (part of ubiquitin ligase complex) [mutant phenotype: PMID 11352928]